RBM18 (RNA binding motif protein 18)
Signalling relations curated in SPIKE. Organism: Homo sapiens.

- Interacts with: RAD23B (IP) [PMID 16713569]